Pathway figure: Posaconazole inhibits the stemness of cancer stem-like cells by inducing autophagy and suppressing the Wnt/Beta-catenin/survivin signaling pathway in glioblastoma
Paper: Posaconazole inhibits the stemness of cancer stem-like cells by inducing autophagy and suppressing the Wnt/β-catenin/survivin signaling pathway in glioblastoma. Hua Wang, et al. Front Pharmacol. 2022;13:905082. PMC9403519, F9
Candidate Homo sapiens genes, from OCR of the figure and alias matching: CTNNB1, ATG5, CD44, NANOG, SOX2

Caption: Molecular mechanisms of POS weakens CSCs stemness in GBM. POS inhibits CSCs stemness by autophagy induction and suppressing the Wnt/β-catenin/survivin signaling pathway.
